Pathway figure: Gynostemma pentaphyllum against non‐alcoholic fibre liver disease based on network pharmacology and molecular docking
Paper: Mechanisms of Gynostemma pentaphyllum against non‐alcoholic fibre liver disease based on network pharmacology and molecular docking. Cunzhi Wang, et al. J Cell Mol Med. 2022 Jul;26(13):3760-3771. PMC9258700, F4
Possible Homo sapiens genes, matched automatically to the figure's text: INS, GRB2, TSC2, RHEB, ELK1, BAD, FAS

Caption: P13K–AKT signalling pathway has a central function in anti‐NAFLD system of Thunb. The yellow nodes refer to overlapping targets of NAFLD and Thunb targets, the red nodes represent key targets, and the green nodes mean the other targets in P13K–AKT signalling pathway
